Left side:
- alpha-lactose [α-lactose]: CHEBI:36219; formula C12H22O11, charge 0; SMILES OC[C@H]1O[C@@H](O[C@H]2[C@H](O)[C@@H](O)[C@@H](O)O[C@@H]2CO)[C@H](O)[C@@H](O)[C@H]1O
Right side:
- lactulose: CHEBI:6359; formula C12H22O11, charge 0; SMILES OC[C@H]1O[C@@H](O[C@@H]2[C@@H](CO)O[C@](O)(CO)[C@H]2O)[C@H](O)[C@@H](O)[C@H]1O
Reaction SMILES (left to right): OC[C@H]1O[C@@H](O[C@H]2[C@H](O)[C@@H](O)[C@@H](O)O[C@@H]2CO)[C@H](O)[C@@H](O)[C@H]1O>>OC[C@H]1O[C@@H](O[C@@H]2[C@@H](CO)O[C@](O)(CO)[C@H]2O)[C@H](O)[C@@H](O)[C@H]1O
Status: approved, chemically balanced.

Literature: PMID:38889605

These participants make up RHEA:84479: alpha-lactose = lactulose
